3-[1-[[4-(7-phenyl-3H-imidazo[4,5-g]quinoxalin-6-yl)phenyl]methyl]-4-piperidinyl]-1H-benzimidazol-2-one
Type: chemical
Organism: Homo sapiens
Identifier: CHEBI:91346

Targets:
1. 3-[1-[[4-(7-phenyl-3H-imidazo[4,5-g]quinoxalin-6-yl)phenyl]methyl]-4-piperidinyl]-1H-benzimidazol-2-one (chemical) down-regulates the activity of AKT (protein family) by chemical inhibition. PMID 25309440
2. 3-[1-[[4-(7-phenyl-3H-imidazo[4,5-g]quinoxalin-6-yl)phenyl]methyl]-4-piperidinyl]-1H-benzimidazol-2-one (chemical) down-regulates the activity of AKT1 by chemical inhibition. PMID 25336630, PMID 25309440
3. 3-[1-[[4-(7-phenyl-3H-imidazo[4,5-g]quinoxalin-6-yl)phenyl]methyl]-4-piperidinyl]-1H-benzimidazol-2-one (chemical) down-regulates the activity of AKT2 by chemical inhibition. PMID 25309440, PMID 25336630
4. 3-[1-[[4-(7-phenyl-3H-imidazo[4,5-g]quinoxalin-6-yl)phenyl]methyl]-4-piperidinyl]-1H-benzimidazol-2-one (chemical) down-regulates the activity of AKT3 by chemical inhibition. PMID 25309440